Peptidoglycan Metabolism in an organism that the file does not name
Subsystem of Published model iCB925, a genome-scale metabolic model of an organism that the file does not name. It holds 1 reaction and 1 gene.
The model file names no subsystems; reactions are grouped by the subsystem or pathway that their identifiers have in BiGG, VMH, KEGG or MetaCyc, so a group may be only a fragment of its pathway.

1. UAAGLS1, EC 6.3.2.7
   atp + lys-L + uamag → adp + h + pi + uAgl  (cytoplasm)
   Genes: Cbei_1580